Organism: Homo sapiens
Source: UniProt family, family

Members (5):
1. MPV17, MPV17L, MPV17L2, PXMP2, PXMP4

Category: Peroxisomal membrane protein PXMP2/4